Organisms with evidence: Escherichia coli str. K-12 substr. MG1655, Bacillus subtilis subsp. subtilis str. 168, Plasmodium falciparum, Arabidopsis thaliana, Homo sapiens, Trypanosoma brucei brucei, Saccharomyces cerevisiae, Sinorhizobium meliloti 1021
Source: MetaCyc

Reactions in order:
1. H+ + H2O + adenine => ammonium + hypoxanthine (EC 3.5.4.2)
   enzyme: adenine deaminase [Escherichia coli], encoded by adeD (b3665); cofactors: Fe2+, Mn2+; inhibited by 6-chloropurine; located in cytosol
   enzyme: adenine deaminase [Bacillus subtilis], encoded by adeC (BSU14520); cofactors: Mn2+
   enzyme: adenine deaminase [Plasmodium falciparum], encoded by ADE (Q86GS5); inhibited by 2'-deoxycoformycin
2. hypoxanthine + 5-phospho-α-D-ribose 1-diphosphate => IMP + diphosphate (EC 2.4.2.8)
   enzyme: hypoxanthine phosphoribosyltransferase [Arabidopsis thaliana], encoded by HGPT (Q8L8L7)
   enzyme: hypoxanthine phosphoribosyltransferase [Homo sapiens], encoded by HPRT1 (P00492); cofactors: Mg2+
   enzyme: hypoxanthine phosphoribosyltransferase [Escherichia coli], encoded by hpt (b0125); cofactors: Mg2+; inhibited by GMP, ppGpp, Ca2+, IMP (competitive), Ba2+, Zn2+; located in cytosol
   enzyme: hypoxanthine phosphoribosyltransferase [Trypanosoma brucei], encoded by HGPRT (Q07010)
   enzyme: hypoxanthine phosphoribosyltransferase [Saccharomyces cerevisiae], encoded by HPT1 (YDR399W); cofactors: Mg2+
   enzyme: hypoxanthine phosphoribosyltransferase, gene not recorded (protein adenine-guanine phosphoribosyltransferase)
   enzyme: hypoxanthine phosphoribosyltransferase [Escherichia coli], encoded by gpt (b0238); cofactors: Mg2+; located in inner membrane (sensu Gram-negative Bacteria), cytosol
3. adenine + 5-phospho-α-D-ribose 1-diphosphate => AMP + diphosphate (EC 2.4.2.7)
   enzyme: adenine phosphoribosyltransferase [Arabidopsis thaliana], encoded by APT1 (At1g27450); located in cytosol
   enzyme: adenine phosphoribosyltransferase [Sinorhizobium meliloti], encoded by apt (R02360)
   enzyme: adenine phosphoribosyltransferase [Saccharomyces cerevisiae], encoded by APT1 (YML022W)
   enzyme: adenine phosphoribosyltransferase [Escherichia coli], encoded by apt (b0469); cofactors: Mg2+; inhibited by ppGpp, dAMP, dATP, a ribonucleoside triphosphate (competitive), ATP, AMP (competitive), diphosphate (allosteric), Mg2+ (competitive), dADP, Ca2+; located in cytosol
   enzyme: adenine phosphoribosyltransferase, gene not recorded (protein adenine-guanine phosphoribosyltransferase)
   follows step 1

Genes (11): adeD, adeC, ADE, HGPT, HPRT1, hpt, HGPRT, HPT1, gpt, APT1, apt

Pathway name: adenine salvage

Identifier: PWY-6610
Pathway class: Adenine and Adenosine Salvage
Expected taxonomic range: Euglenozoa; Fungi; Archaea; Bacteria
Key reactions: adenine deaminase
